Text mining of the figure suggests these Homo sapiens genes: RFC1, CBS, MTRR, MTR, MTHFR, GART, TYMS
Text mining of the figure suggests these Mus musculus genes: Rfc1, Cbs, Mtrr, Mtr, Mthfr, Gart, Tyms

Caption: Folates require several transport systems to enter the cells, the best characterized being the reduced folate carrier (RFC1). Methylenetetrahydrofolate reductase (MTHFR) reduces 5,10-methylenetetrahydrofolate (5,10-MTHF) to 5-methyltetrahydrofolate (5-MTHF). Subsequently, methionine synthase (MTR) transfers a methyl group from 5-MTHF to homocysteine (Hcy) forming methionine (Met) and tetrahydrofolate (THF). Methionine is then converted to S-adenosylmethionine (SAM) in a reaction catalyzed by methionine adenosyltransferase (MAT). Most of the SAM generated is used in transmethylation reactions, whereby SAM is converted to S-adenosylhomocysteine (SAH) by DNA methyltransferases (DNMTs) that transfer the methyl group to the DNA. Vitamin B12 is a cofactor of MTR, and methionine synthase reductase (MTRR) is required for the maintenance of MTR in its active state. If not converted into methionine, Hcy can be used for the synthesis of glutathione (GSH) in a reaction catalyzed by cystathionine b-synthase (CBS) and other enzymes. Another important function of folate derivatives (THF and dihydrofolate: DHF) is in the de novo synthesis of DNA and RNA precursors (dUMP, dTMP, etc). This pathway is mediated by thymidylate synthase (TYMS), methylenetetrahydrofolate dehydrogenase (MTHFD), and phosphoribosylglycinamide transformylase (GART) enzymes.
Paper: Application of Artificial Neural Networks to Investigate One-Carbon Metabolism in Alzheimer’s Disease and Healthy Matched Individuals. Fabio Coppedè, et al. PLoS One. 2013;8(8):e74012. PMC3741132, F1
Pathway figure: Application of Artificial Neural Networks to Investigate One-Carbon Metabolism in Alzheimer’s Disease and Healthy Matched Individuals
